OAS/RNase L pathway
RNA regulation of the antiviral protein 2’−5’-oligoadenylate synthetase (OAS). Samantha L. Schwartz, et al. Wiley Interdiscip Rev RNA. ;10(4):e1534-e1534. PMC6585406, F1

A. dsRNA binding to OAS (here shown as OAS1) promotes synthesis of 2’−5’-linked oligoadenylates (2–5A) which in turn induce dimerization and activation of the latent ribonuclease (RNase L). RNase L degrades viral and cellular RNA targets to promote antiviral responses. B. Summary of domain organization and activities of the four human OAS proteins: OAS1, OAS2, OAS3, and OASL. For the active OAS proteins (OAS1, OAS2, and OAS3), the domain responsible for 2–5A catalysis is shown in green; other OAS domains (grey) contribute to dsRNA binding. Splicing isoforms are indicated for OAS1 and OAS2 (OAS3 is expressed as a single isoform); these proteins differ in their C-terminus (green/white striped region). Human OASL contains a single non-catalytically active OAS domain appended with tandem ubiquitin-like domains (U1/U2; blue) and functions in antiviral innate immunity independent of RNase L.

Text mining of the figure suggests these Homo sapiens genes: OAS1, RNASEL, OAS2, OAS3, OASL
